pyruvate fermentation to hexanol (engineered)

Organisms with evidence: Methylibium petroleiphilum PM1, Metallosphaera sedula, Clostridium acetobutylicum, Clostridium beijerinckii, Pseudomonas simiae, Homo sapiens, Enterococcus faecalis, Clostridium kluyveri, Cupriavidus necator, Escherichia coli str. K-12 substr. MG1655, Cereibacter sphaeroides, Clostridium acetobutylicum ATCC 824, Saccharomyces cerevisiae, Arabidopsis thaliana, Methanothermococcus thermolithotrophicus, Pseudomonas putida, Euglena gracilis, Sulfurisphaera tokodaii str. 7, Methanothermobacter thermautotrophicus str. Delta H, Thermotoga maritima, Trichomonas vaginalis, Hydrogenobacter thermophilus, Pyrococcus furiosus, Methanococcus maripaludis, Chlamydomonas reinhardtii
Source: MetaCyc
The source copy stores no step order; order and directions below are inferred from shared metabolites.

Reactions in order:
1. (S)-3-hydroxybutanoyl-CoA + NAD+ <=> acetoacetyl-CoA + NADH + H+ (EC 1.1.1.35; RXN-11662)
   enzyme: (S)-3-hydroxybutanoyl-CoA dehydrogeanse [Methylibium petroleiphilum PM1], encoded by mdpX (A2SP28)
   enzyme: (S)-3-hydroxybutyryl-CoA dehydrogenase [Metallosphaera sedula], encoded by Msed_0399 (A4YDS4)
   enzyme: hydroxybutyryl-coA dehydrogenase [Clostridium acetobutylicum], encoded by hbd (CA_C2708)
   enzyme: (S)-3-hydroxybutyryl-CoA dehydrogenase [Clostridium beijerinckii], encoded by hbd (Q8RMI3)
2. acetoacetyl-CoA + coenzyme A <=> 2 acetyl-CoA (EC 2.3.1.16, 2.3.1.9; ACETYL-COA-ACETYLTRANSFER-RXN)
   enzyme: acetyl-CoA C-acetyltransferase [Pseudomonas simiae], encoded by PS417_10515 (A0A1N7U0F8)
   enzyme: acetyl-CoA acetyltransferase [Homo sapiens], encoded by ACAT1 (P24752); activated by Na+ (allosteric), K+ (allosteric)
   enzyme: acetyl-CoA C-acetyltransferase [Enterococcus faecalis], encoded by mvaE (Q9FD70); inhibited by coenzyme A (competitive)
   enzyme: acetyl-CoA acetyltransferase [Clostridium kluyveri], encoded by thlA1 (A5N3I5); cofactors: L-selenomethionine
   enzyme: acetyl-CoA C-acetyltransferase, gene not recorded (protein acetyl-CoA C-acetyltransferase monomer)
   enzyme: acetyl-CoA acetyltransferase [Cupriavidus necator], encoded by phbA (H16_A1438)
   enzyme: acetyl-CoA C-acetyltransferase [Cupriavidus necator], encoded by bktB (H16_A1445)
   enzyme: acetoacetyl-CoA β-ketothiolase [Metallosphaera sedula], encoded by Msed_0656 (A4YEH9)
   enzyme: acetoacetyl-CoA thiolase, gene not recorded
   enzyme: acetyl-CoA acetyltransferase [Escherichia coli], encoded by atoB (b2224); inhibited by acetoacetyl-CoA; located in cytosol
   enzyme: acetyl-CoA acetyltransferase [Cereibacter sphaeroides], encoded by phaA (Q3IZW1)
   enzyme: acetyl-CoA acetyltransferase [Homo sapiens], encoded by ACAT2 (Q9BWD1)
   enzyme: acetyl-CoA acetyltransferase [Clostridium acetobutylicum], encoded by thl (CA_C2873); inhibited by iodoacetamide, 5,5'-dithio-bis-2-nitrobenzoate, coenzyme A (competitive), ATP, butanoyl-CoA; located in cytosol
   enzyme: acetyl-CoA C-acetyltransferase [Methylibium petroleiphilum PM1], encoded by Mpe_A3367 (A2SL81)
   enzyme: acetyl-CoA acetyltransferase [Saccharomyces cerevisiae], encoded by ERG10 (YPL028W); located in cytoplasm
   enzyme: acetyl-CoA acetyltransferase [Arabidopsis thaliana], encoded by AACT2, AACT1
   enzyme: acetyl-CoA acetyltransferase [Methanothermococcus thermolithotrophicus], encoded by mvaE (A0A384E138)
3. (S)-3-hydroxybutanoyl-CoA <=> H2O + crotonyl-CoA (EC 4.2.1.150; RXN-11667)
   enzyme: (S)-3-hydroxybutanoyl-CoA hydro-lyase (crotonoyl-CoA-forming), gene not recorded (protein enoyl-CoA hydratase subunit)
   enzyme: crotonase [Clostridium kluyveri], encoded by crt1 (A5N5C7)
   enzyme: crotonyl-CoA hydratase [Metallosphaera sedula], encoded by Msed_0399 (A4YDS4)
   enzyme: (S)-3-hydroxybutanoyl-CoA hydratase, gene not recorded (protein enoyl-CoA hydratase)
   enzyme: 3-hydroxybutyryl-CoA dehydratase [Clostridium acetobutylicum], encoded by crt (CA_C2712); inhibited by crotonyl-CoA
   enzyme: (S)-3-hydroxybutanoyl-CoA dehydrogenase [Pseudomonas putida], encoded by ech
4. crotonyl-CoA + NADH + H+ => butanoyl-CoA + NAD+ (EC 1.3.1.44; RXN-12558)
   enzyme: crotonyl-CoA reductase [Euglena gracilis], encoded by TER (Q5EU90); located in mitochondrion
5. pyruvate + coenzyme A + 2 oxidized ferredoxin [iron-sulfur] cluster <=> acetyl-CoA + CO2 + 2 reduced ferredoxin [iron-sulfur] cluster + H+ (EC 1.2.7.1; PYRUFLAVREDUCT-RXN)
   enzyme: pyruvate:ferredoxin oxidoreductase [Sulfolobus tokodaii], encoded by ST2300 (P72578); cofactors: a [4Fe-4S] iron-sulfur cluster, thiamine diphosphate, Mg2+
   enzyme: pyruvate synthase [Methanothermobacter thermautotrophicus], encoded by porA (MTH_1739) + porB (MTH_1738) + porC (MTH_1740) + porD (MTH_1740.1); cofactors: a [4Fe-4S] iron-sulfur cluster
   enzyme: pyruvate:ferredoxin oxidoreductase, gene not recorded; cofactors: thiamine diphosphate
   enzyme: pyruvate synthase, gene not recorded
   enzyme: pyruvate:ferredoxin oxidoreductase, gene not recorded (protein α subunit + β subunit); cofactors: a [4Fe-4S] iron-sulfur cluster, thiamine diphosphate; inhibited by coenzyme A (competitive)
   enzyme: pyruvate-ferredoxin oxidoreductase, gene not recorded
   enzyme: pyruvate:ferredoxin oxidoreductase [Thermotoga maritima], encoded by porA (TM_0017) + porB (TM_0018) + porC (TM_0015) + porD (TM_0016); cofactors: a [2Fe-2S] iron-sulfur cluster, a [4Fe-4S] iron-sulfur cluster, thiamine diphosphate; inhibited by nitrite
   enzyme: pyruvate:ferredoxin oxidoreductase [Trichomonas vaginalis], encoded by pfoA (Q27088); cofactors: a [4Fe-4S] iron-sulfur cluster, thiamine diphosphate; inhibited by acetyl-CoA (competitive)
   enzyme: pyruvate synthase [Clostridium acetobutylicum], encoded by pfoA (Q97GY6); cofactors: thiamine diphosphate; inhibited by coenzyme A
   enzyme: pyruvate-ferredoxin oxidoreductase, gene not recorded (protein pyruvate-ferredoxin oxidoreductase subunit); cofactors: thiamine, an iron-sulfur cluster
   enzyme: pyruvate:ferredoxin oxidoreductase [Hydrogenobacter thermophilus], encoded by porA (Q9LBF9) + porB (Q9LBF8) + porG (Q9LBF7) + porD (Q9LBG0)
   enzyme: pyruvate ferredoxin oxidoreductase, gene not recorded (protein pyruvate ferredoxin oxidoreductase α subunit + pyruvate ferredoxin oxidoreductase β subunit + pyruvate ferredoxin oxidoreductase δ subunit + pyruvate ferredoxin oxidoreductase γ subunit)
   enzyme: pyruvate:ferredoxin oxidoreductase, gene not recorded
   enzyme: pyruvate synthase [Pyrococcus furiosus], encoded by porG, porD, porB, porA
   enzyme: pyruvate synthase [Hydrogenobacter thermophilus], encoded by porE
   enzyme: pyruvate synthase [Methanococcus maripaludis], encoded by porD, porC, porB, porA
   enzyme: pyruvate synthase [Chlamydomonas reinhardtii], encoded by PFR1
6. butanoyl-CoA + acetyl-CoA <=> 3-oxohexanoyl-CoA + coenzyme A (EC 2.3.1.16, 2.3.1.9; RXN-12565)
   enzyme: 3-oxohexanoyl-CoA thiolase [Cupriavidus necator], encoded by bktB (H16_A1445)
   follows step 2, 4
7. 3-oxohexanoyl-CoA + NADH + H+ <=> (S)-3-hydroxyhexanoyl-CoA + NAD+ (EC 1.1.1.35; RXN-12570)
   enzyme: 3-hydroxyhexanoyl-CoA dehydrogenase [Clostridium beijerinckii], encoded by hbd (Q8RMI3)
8. (S)-3-hydroxyhexanoyl-CoA <=> trans-hex-2-enoyl-CoA + H2O (EC 4.2.1.74; RXN-12567)
   enzyme: 3-hydroxyhexanoyl-CoA dehydratase [Clostridium acetobutylicum], encoded by crt (CA_C2712)
9. trans-hex-2-enoyl-CoA + NADH + H+ => hexanoyl-CoA + NAD+ (EC 1.3.1.44; RXN-12559)
   enzyme: trans-2-hexenoyl-CoA reductase [Euglena gracilis], encoded by TER (Q5EU90); located in mitochondrion
10. hexanoyl-CoA + NAD(P)H + H+ => 1-hexanal + coenzyme A + NAD(P)+ (EC 1.2.1.-; RXN-12568)
   enzyme: hexanal dehydrogenase [Clostridium acetobutylicum], encoded by adhE2 (Q9ANR5)
11. 1-hexanal + NADH + H+ => 1-hexanol + NAD+ (EC 1.1.1.-; HEXANOL-RXN)
   enzyme: hexanol dehydrogenase [Clostridium acetobutylicum], encoded by adhE2 (Q9ANR5)

Genes (32): mdpX, Msed_0399, hbd, PS417_10515, ACAT1, mvaE, thlA1, phbA, bktB, Msed_0656, atoB, phaA, ACAT2, thl, Mpe_A3367, ERG10, AACT2, AACT1, crt1, crt, ech, TER, ST2300, porA, porB, porC, porD, pfoA, porG, porE, PFR1, adhE2

Identifier: PWY-6863
Synonyms: pyruvic acid fermentation to hexanol (engineered)
Pathway class: Fermentation to Alcohols; Fermentation of Pyruvate
Expected taxonomic range: Eukaryota; Bacteria
